One subsystem of iEC1368_DH5a, a genome-scale metabolic model of Escherichia coli DH5[alpha]: 2 reactions and 3 genes.
The model file names no subsystems; reactions are grouped by the subsystem or pathway that their identifiers have in BiGG, VMH, KEGG or MetaCyc, so a group may be only a fragment of its pathway.

1. Maltose 6  phosphate glucosidase, EC 3.2.1.122
   H2O + Maltose 6'-phosphate -> D-Glucose 6-phosphate + D-Glucose  (cytosol)
   Genes: locus_1869 or locus_1870

2. Maltose phosphorylase, EC 2.4.1.8
   Maltose + Phosphate <-> Beta D Glucose 1 phosphate + D-Glucose  (cytosol)
   Genes: YcjT [locus_3245]

Subsystem: Starch and sucrose metabolism